# Gjb3
Organism: Mus musculus
Protein name: Gap junction beta-3 protein

Receptors in cell-cell communication lists:
Gjb3 (Gap junction beta-3 protein): listed by NeuronChatDB; Gap-junction-protein